Pathway: L-histidine biosynthesis
Organism: Mannheimia succiniciproducens (strain KCTC 0769BP / MBEL55E)

Class: Amino-acid biosynthesis

Sub-pathway: L-histidine from 5-phospho-alpha-D-ribose 1-diphosphate
Step 1 of 9: ATP phosphoribosyltransferase, gene hisG (MS1893), UniProt Q65RB0, EC 2.4.2.17
  1-(5-phospho-beta-D-ribosyl)-ATP + diphosphate = 5-phospho-alpha-D-ribose 1-diphosphate + ATP [RHEA:18473]
  Cofactors: Mg(2+)
  Regulation: Feedback inhibited by histidine.
  Location: Cytoplasm
  Evidence for the pathway: by sequence model
Step 4 of 9: 1-(5-phosphoribosyl)-5-[(5-phosphoribosylamino)methylideneamino] imidazole-4-carboxamide isomerase, gene hisA (MS1883), UniProt Q65RC0, EC 5.3.1.16
  1-(5-phospho-beta-D-ribosyl)-5-[(5-phospho-beta-D-ribosylamino)methylideneamino]imidazole-4-carboxamide = 5-[(5-phospho-1-deoxy-D-ribulos-1-ylimino)methylamino]-1-(5-phospho-beta-D-ribosyl)imidazole-4-carboxamide [RHEA:15469]
  Location: Cytoplasm
  Evidence for the pathway: by sequence model
Step 5 of 9: Imidazole glycerol phosphate synthase subunit HisF, gene hisF (MS1882), UniProt Q65RC1, EC 4.3.2.10
  5-[(5-phospho-1-deoxy-D-ribulos-1-ylimino)methylamino]-1-(5-phospho-beta-D-ribosyl)imidazole-4-carboxamide + L-glutamine = D-erythro-1-(imidazol-4-yl)glycerol 3-phosphate + 5-amino-1-(5-phospho-beta-D-ribosyl)imidazole-4-carboxamide + L-glutamate + H(+) [RHEA:24793]
  Location: Cytoplasm
  Evidence for the pathway: by sequence model
Step 5 of 9: Imidazole glycerol phosphate synthase subunit HisH, gene hisH (MS1885), UniProt Q65RB8, EC 4.3.2.10, 3.5.1.2
  5-[(5-phospho-1-deoxy-D-ribulos-1-ylimino)methylamino]-1-(5-phospho-beta-D-ribosyl)imidazole-4-carboxamide + L-glutamine = D-erythro-1-(imidazol-4-yl)glycerol 3-phosphate + 5-amino-1-(5-phospho-beta-D-ribosyl)imidazole-4-carboxamide + L-glutamate + H(+) [RHEA:24793]
  L-glutamine + H2O = L-glutamate + NH4(+) [RHEA:15889]
  Location: Cytoplasm
  Evidence for the pathway: by sequence model
Step 6 of 9: Histidine biosynthesis bifunctional protein HisB, gene hisB (MS1890), UniProt Q65RB3, EC 3.1.3.15, 4.2.1.19
  D-erythro-1-(imidazol-4-yl)glycerol 3-phosphate = 3-(imidazol-4-yl)-2-oxopropyl phosphate + H2O [RHEA:11040]
  L-histidinol phosphate + H2O = L-histidinol + phosphate [RHEA:14465]
  Cofactors: Mg(2+), Zn(2+)
  Location: Cytoplasm
  Evidence for the pathway: by sequence model
Step 7 of 9: Histidinol-phosphate aminotransferase 1, gene hisC1 (MS1574), UniProt Q65S79, EC 2.6.1.9
  L-histidinol phosphate + 2-oxoglutarate = 3-(imidazol-4-yl)-2-oxopropyl phosphate + L-glutamate [RHEA:23744]
  Cofactors: pyridoxal 5'-phosphate
  Evidence for the pathway: by sequence model
Step 7 of 9: Histidinol-phosphate aminotransferase 2, gene hisC2 (MS1891), UniProt Q65RB2, EC 2.6.1.9
  L-histidinol phosphate + 2-oxoglutarate = 3-(imidazol-4-yl)-2-oxopropyl phosphate + L-glutamate [RHEA:23744]
  Cofactors: pyridoxal 5'-phosphate
  Evidence for the pathway: by sequence model
Step 8 of 9: Histidine biosynthesis bifunctional protein HisB, gene hisB (MS1890), UniProt Q65RB3, EC 3.1.3.15, 4.2.1.19
  D-erythro-1-(imidazol-4-yl)glycerol 3-phosphate = 3-(imidazol-4-yl)-2-oxopropyl phosphate + H2O [RHEA:11040]
  L-histidinol phosphate + H2O = L-histidinol + phosphate [RHEA:14465]
  Cofactors: Mg(2+), Zn(2+)
  Location: Cytoplasm
  Evidence for the pathway: by sequence model
Step 9 of 9: Histidinol dehydrogenase, gene hisD (MS1892), UniProt Q65RB1, EC 1.1.1.23
  L-histidinol + 2 NAD(+) + H2O = L-histidine + 2 NADH + 3 H(+) [RHEA:20641]
  Cofactors: Zn(2+)
  Evidence for the pathway: by sequence model
